MNXR192854: N-methylcarbamate hydrolase

Reaction: CO2 (MNXM13) + methylamine (MNXM255) + 1-naphthol (MNXM4238) = H(+) (MNXM1) + carbaryl (MNXM45504) + H2O (WATER)
Mass and charge balanced.
EC numbers: 3.5.1.137 (N-methylcarbamate hydrolase)

The same reaction in each source database:
- MetaCyc RXN-21085: carbaryl + H2O + H+ => 1-naphthol + methylamine + CO2
- Rhea 62380: carbaryl + H2O + H(+) = 1-naphthol + methylamine + CO2
